MNXR121445: reaction in the MetaNetX namespace

Reaction: (1S,15R,16S)-4-methoxy-9-azatetracyclo[7.6.1.02,7.012,16]hexadeca-2,4,6,12-tetraene-5,15-diol (MNXM163942) + a reduced flavin (MNXM728238) + O2 (MNXM735438) = caranine (MNXM45477) + an oxidized flavin (MNXM729100) + 2 H2O (WATER)
Not balanced or not checked.
Compounds:
- (1S,15R,16S)-4-methoxy-9-azatetracyclo[7.6.1.02,7.012,16]hexadeca-2,4,6,12-tetraene-5,15-diol (MNXM163942; metacycM:CPD-19464), C16H19NO3, charge 0, SMILES COC1=C(O)C=C2CN3CCC4=CC[C@@H](O)[C@@H](C2=C1)[C@@H]43
- a reduced flavin (MNXM728238; chebi:62787), C12H11N4O2*, charge 0, SMILES [*]N1C2=CC(C)=C(C)C=C2NC2=C1NC(=O)NC2=O
- O2 (MNXM735438; chebi:15379), O2, charge 0, SMILES O=O
- caranine (MNXM45477; chebi:3383), C16H17NO3, charge 0, SMILES O[C@@H]1CC=C2CCN3CC4=CC5=C(C=C4[C@H]1[C@@H]23)OCO5
- an oxidized flavin (MNXM729100; chebi:60531), C12H8N4O2*, charge -1, SMILES [*]N1C2=CC(C)=C(C)C=C2N=C2C(=O)[N-]C(=O)N=C21
- H2O (WATER; mnx:WATER), H2O, charge 0, SMILES [H]O[H]
EC numbers: 1.14.19

The same reaction in each source database:
- MetaCyc RXN-18153: (1S,15R,16S)-4-methoxy-9-azatetracyclo[7.6.1.02,7.012,16]hexadeca-2,4,6,12-tetraene-5,15-diol + dioxygen + a reduced [NADPH-hemoprotein reductase] => caranine + 2 H2O + an oxidized [NADPH-hemoprotein reductase]
